Cadmium Chloride (part 29 of 32)
Homo sapiens, Comparative Toxicogenomics Database, MeSH D019256

- [Cadmium Chloride results in increased abundance of Cadmium] which results in increased cellular metabolic process, in Hepatocytes, Cell Line, Transformed (PMID 36602393)
- [Cadmium Chloride results in increased abundance of Cadmium] which results in increased cellular metabolic process, in Hepatocytes, Cell Line, Tumor (PMID 36602393)
- [Cadmium Chloride results in increased abundance of Cadmium] which results in increased cellular metabolic process, in Hep G2 Cells (PMID 36602393)
- Chloroquine inhibits the reaction [Cadmium Chloride results in decreased cellular metabolic process], in Kidney Tubules, Proximal, Epithelial Cells, Cell Line (PMID 33127495)
- Cyclosporine inhibits the reaction [[Cadmium Chloride results in increased abundance of Cadmium] which results in decreased cellular metabolic process], in Kidney Tubules, Proximal, Cell Line, Transformed (PMID 30804470)
- Deferoxamine inhibits the reaction [[Cadmium Chloride results in increased abundance of Cadmium] which results in decreased cellular metabolic process], in Kidney Tubules, Proximal, Cell Line, Transformed (PMID 30804470)
- fenvalerate inhibits the reaction [[Cadmium Chloride results in increased abundance of Cadmium] which results in decreased cellular metabolic process], in U937 Cells (PMID 28949029)
- ferrostatin-1 inhibits the reaction [[Cadmium Chloride results in increased abundance of Cadmium] which results in decreased cellular metabolic process], in Kidney Tubules, Proximal, Cell Line, Transformed (PMID 30804470)
- Flutamide inhibits the reaction [[Cadmium Chloride results in increased abundance of Cadmium] which results in increased cellular metabolic process], in Prostate, Epithelial Cells, Cell Line (PMID 28176351)
- FOXO3 protein affects the reaction [4-(5-benzo(1,3)dioxol-5-yl-4-pyridin-2-yl-1H-imidazol-2-yl)benzamide inhibits the reaction [[Cadmium Chloride results in increased abundance of Cadmium] which results in decreased cellular metabolic process]], in Kidney Tubules, Proximal, Cell Line, Transformed (PMID 30804470)
- FOXO3 protein affects the reaction [Cadmium Chloride results in decreased cellular metabolic process], in Kidney Tubules, Proximal, Epithelial Cells, Cell Line (PMID 33127495)
- FOXO3 protein affects the reaction [[Cadmium Chloride results in increased abundance of Cadmium] which results in decreased cellular metabolic process], in Kidney Tubules, Proximal, Cell Line, Transformed (PMID 30804470)
- GJA1 protein affects the reaction [[Cadmium Chloride results in increased abundance of Cadmium] which results in increased cellular metabolic process], in Prostate, Epithelial Cells, Cell Line (PMID 28176351)
- GPER1 protein affects the reaction [[Cadmium Chloride results in increased abundance of Cadmium] which results in increased cellular metabolic process], in Uterus, Cell Line, Tumor (PMID 31468104)
- [Lactic Acid co-treated with [Cadmium Chloride results in increased abundance of Cadmium]] results in increased cellular metabolic process, in A549 Cells (PMID 36336208)
- MK 2206 inhibits the reaction [[Cadmium Chloride results in increased abundance of Cadmium] which results in decreased cellular metabolic process], in Kidney Tubules, Proximal, Cell Line, Transformed (PMID 30804470)
- NFE2L2 protein affects the reaction [Cadmium Chloride results in decreased cellular metabolic process], in Bronchi, Epithelial Cells, Cell Line, Transformed (PMID 28302721)
- NOTCH1 protein affects the reaction [Cadmium Chloride inhibits the reaction [Cisplatin results in decreased cellular metabolic process]], in A549 Cells (PMID 28302721)
- NOTCH1 protein affects the reaction [Cadmium Chloride inhibits the reaction [Cisplatin results in decreased cellular metabolic process]], in Lung, Cell Line, Tumor (PMID 28302721)
- NOTCH1 protein affects the reaction [Cadmium Chloride inhibits the reaction [Gemcitabine results in decreased cellular metabolic process]], in A549 Cells (PMID 28302721)
- salubrinal inhibits the reaction [Cadmium Chloride results in decreased cellular metabolic process], in Kidney Tubules, Proximal, Epithelial Cells, Cell Line (PMID 33127495)
- Sirolimus inhibits the reaction [[Cadmium Chloride results in increased abundance of Cadmium] which results in increased cellular metabolic process], in Embryo, Mammalian, Lung, Fibroblasts, Cell Line (PMID 36336208)
- [SLC39A8 protein results in increased susceptibility to [Cadmium Chloride results in increased abundance of Cadmium]] which results in decreased cellular metabolic process, in Aorta, Endothelial Cells, Cells, Cultured (PMID 34822840)
- SMAD3 protein affects the reaction [[Cadmium Chloride results in increased abundance of Cadmium] which results in decreased cellular metabolic process], in Kidney Tubules, Proximal, Cell Line, Transformed (PMID 30804470)
- SNAI1 protein affects the reaction [Cadmium Chloride inhibits the reaction [Cisplatin results in decreased cellular metabolic process]], in A549 Cells (PMID 28302721)
- SNAI1 protein affects the reaction [Cadmium Chloride inhibits the reaction [Gemcitabine results in decreased cellular metabolic process]], in A549 Cells (PMID 28302721)
- [Sodium Selenite results in increased abundance of Selenium] inhibits the reaction [[Cadmium Chloride results in increased abundance of Cadmium] which results in decreased cellular metabolic process], in Placenta, Cell Line, Tumor (PMID 35384129)
- XMU-MP-1 inhibits the reaction [Cadmium Chloride results in decreased cellular metabolic process], in Liver, Cell Line, Transformed (PMID 35027733)
- Acetylcysteine inhibits the reaction [Cadmium Chloride results in increased cellular response to DNA damage stimulus], in HCT116 Cells (PMID 28690196)
- Acetylcysteine inhibits the reaction [Cadmium Chloride results in increased cellular response to DNA damage stimulus], in Colon, Cell Line, Tumor (PMID 28690196)
- Cadmium Chloride results in increased cellular response to DNA damage stimulus, in B-Lymphocytes, Cell Line, Tumor (PMID 27647474)
- Cadmium Chloride results in increased cellular response to DNA damage stimulus, in HCT116 Cells (PMID 28690196)
- Cadmium Chloride results in increased cellular response to DNA damage stimulus, in Colon, Cell Line, Tumor (PMID 28690196)
- Cadmium Chloride results in increased cGMP biosynthetic process, in Kidney Tubules, Proximal, Epithelial Cells, Cell Line, Transformed (PMID 35122928)
- [Cadmium Chloride results in increased cGMP biosynthetic process] which results in increased chemical synthesis of and results in increased secretion of Cyclic GMP, in Kidney Tubules, Proximal, Epithelial Cells, Cell Line, Transformed (PMID 35122928)
- tin protoporphyrin IX inhibits the reaction [Cadmium Chloride results in increased cGMP biosynthetic process], in Kidney Tubules, Proximal, Epithelial Cells, Cell Line, Transformed (PMID 35122928)
- tin protoporphyrin IX inhibits the reaction [[Cadmium Chloride results in increased cGMP biosynthetic process] which results in increased chemical synthesis of and results in increased secretion of Cyclic GMP], in Kidney Tubules, Proximal, Epithelial Cells, Cell Line, Transformed (PMID 35122928)
- Cadmium Chloride results in decreased ciliary basal body organization, in Respiratory Mucosa (PMID 30572105)
- [Cadmium Chloride results in increased abundance of Cadmium] which affects cysteine metabolic process, in THP-1 Cells, Macrophages (PMID 32917723)
- [[Cadmium Chloride results in increased abundance of Cadmium] which affects cysteine metabolic process] which results in decreased abundance of Cysteine, in THP-1 Cells, Macrophages (PMID 32917723)
- [[Cadmium Chloride results in increased abundance of Cadmium] co-treated with [Mercuric Chloride results in increased abundance of Mercury]] promotes the reaction [[sodium arsenite results in increased abundance of Arsenic] which results in increased cysteine-type endopeptidase activity], in Hep G2 Cells (PMID 33497711)
- [Cadmium Chloride results in increased abundance of Cadmium] which results in increased cysteine-type endopeptidase activity, in Hep G2 Cells (PMID 33497711)
- Cadmium Chloride results in increased cytochrome-b5 reductase activity, acting on NADPH, in Erythrocytes (PMID 37336463)
- vanillin inhibits the reaction [Cadmium Chloride results in increased cytochrome-b5 reductase activity, acting on NADPH], in Erythrocytes (PMID 37336463)
- Cadmium Chloride results in increased cytolysis, in Erythrocytes (PMID 37336463)
- vanillin inhibits the reaction [Cadmium Chloride results in increased cytolysis], in Erythrocytes (PMID 37336463)
- Acetylcysteine inhibits the reaction [[[Cadmium Chloride results in increased abundance of Cadmium] which results in increased detection of oxidative stress] which results in increased abundance of Reactive Oxygen Species], in Kidney Tubules, Proximal, Cell Line, Transformed, Mitochondria (PMID 35413622)
- [Cadmium Chloride results in increased abundance of Cadmium] which results in increased detection of oxidative stress, in Hep G2 Cells (PMID 37300854)
- [Cadmium Chloride results in increased abundance of Cadmium] which results in increased detection of oxidative stress, in Kidney Tubules, Proximal, Cell Line, Transformed (PMID 35413622)
- [[Cadmium Chloride results in increased abundance of Cadmium] which results in increased detection of oxidative stress] which results in decreased superoxide dismutase activity, in Kidney Tubules, Proximal, Cell Line, Transformed (PMID 35413622)
- [[Cadmium Chloride results in increased abundance of Cadmium] which results in increased detection of oxidative stress] which results in increased abundance of Reactive Oxygen Species, in Hep G2 Cells, Intracellular Space (PMID 37300854)
- [[Cadmium Chloride results in increased abundance of Cadmium] which results in increased detection of oxidative stress] which results in increased abundance of Reactive Oxygen Species, in Kidney Tubules, Proximal, Cell Line, Transformed, Mitochondria (PMID 35413622)
- Cadmium Chloride results in increased detection of oxidative stress, in Erythrocytes (PMID 37336463)
- [Cadmium Chloride results in increased detection of oxidative stress] which results in decreased abundance of Glutathione, in Erythrocytes (PMID 37336463)
- [Cadmium Chloride results in increased detection of oxidative stress] which results in increased abundance of Malondialdehyde, in Erythrocytes (PMID 37336463)
- [Cadmium Chloride results in increased detection of oxidative stress] which results in increased protein oxidation, in Erythrocytes (PMID 37336463)
- vanillin inhibits the reaction [[Cadmium Chloride results in increased detection of oxidative stress] which results in decreased abundance of Glutathione], in Erythrocytes (PMID 37336463)
- vanillin inhibits the reaction [[Cadmium Chloride results in increased detection of oxidative stress] which results in increased abundance of Malondialdehyde], in Erythrocytes (PMID 37336463)
- vanillin inhibits the reaction [[Cadmium Chloride results in increased detection of oxidative stress] which results in increased protein oxidation], in Erythrocytes (PMID 37336463)
- Cadmium Chloride results in increased D-glutamyltransferase activity, in Kidney Tubules, Proximal, Epithelial Cells, Cells, Cultured (PMID 26260164)
- Cadmium Chloride results in decreased DNA methylation on adenine, in Granulosa Cells, Cell Line, Tumor (PMID 33865896)
- [Cadmium Chloride results in decreased DNA methylation on adenine] which results in decreased methylation of CDKN2B-AS1 gene, in Granulosa Cells, Cell Line, Tumor (PMID 33865896)
- [Cadmium Chloride results in decreased DNA methylation on adenine] which results in decreased methylation of MT1JP gene, in Granulosa Cells, Cell Line, Tumor (PMID 33865896)
- Cadmium Chloride results in increased DNA methylation on cytosine within a CG sequence, in Bronchi, Epithelial Cells, Cell Line, Transformed (PMID 34520792)
- Cadmium Chloride results in increased DNA modification, in HeLa Cells (PMID 25111876)
- Cadmium Chloride results in increased DNA modification, in Hep G2 Cells (PMID 25111876)
- [Cadmium Chloride results in increased DNA modification] which results in increased abundance of 5-methyldeoxycytosine, in HeLa Cells (PMID 25111876)
- [Cadmium Chloride results in increased DNA modification] which results in increased abundance of 5-methyldeoxycytosine, in Hep G2 Cells (PMID 25111876)
- [Cadmium Chloride results in increased DNA modification] which results in increased abundance of 8-Hydroxy-2'-Deoxyguanosine, in HeLa Cells (PMID 25111876)
- [Cadmium Chloride results in increased DNA modification] which results in increased abundance of 8-Hydroxy-2'-Deoxyguanosine, in Hep G2 Cells (PMID 25111876)
- Cadmium Chloride results in decreased epithelial cilium movement involved in extracellular fluid movement, in Respiratory Mucosa (PMID 30572105)
- Cadmium Chloride results in increased epithelial to mesenchymal transition, in A549 Cells (PMID 28302721)
- Cadmium Chloride results in increased ER-associated misfolded protein catabolic process, in HEK293 Cells (PMID 25374377)
- FBXO6 protein inhibits the reaction [Cadmium Chloride results in increased ER-associated misfolded protein catabolic process], in HEK293 Cells (PMID 25374377)
- [Cadmium Chloride results in increased abundance of Cadmium] which affects estrogen metabolic process, in Human Umbilical Vein Endothelial Cells (PMID 30478740)
- [[Cadmium Chloride results in increased abundance of Cadmium] which affects estrogen metabolic process] which results in increased secretion of Estradiol, in Human Umbilical Vein Endothelial Cells (PMID 30478740)
- [Cadmium Chloride results in increased abundance of Cadmium] which results in increased fat cell differentiation, in Bone Marrow, Mesenchymal Stem Cells, Cells, Cultured (PMID 36453845)
- [Cadmium Chloride results in increased abundance of Cadmium] which affects fatty acid metabolic process, in Adipocytes, Cells, Cultured (PMID 35301059)
- [[Cadmium Chloride results in increased abundance of Cadmium] which affects fatty acid metabolic process] which affects the abundance of Monoglycerides, in Adipocytes, Cells, Cultured (PMID 35301059)
- [[Cadmium Chloride results in increased abundance of Cadmium] which affects fatty acid metabolic process] which results in decreased abundance of Acetylcarnitine, in Adipocytes, Cells, Cultured (PMID 35301059)
- [[Cadmium Chloride results in increased abundance of Cadmium] which affects fatty acid metabolic process] which results in increased abundance of alpha-linolenoyl ethanolamide, in Adipocytes, Cells, Cultured (PMID 35301059)
- [[Cadmium Chloride results in increased abundance of Cadmium] which affects fatty acid metabolic process] which results in increased abundance of beta-hydroxymyristic acid, in Adipocytes, Cells, Cultured (PMID 35301059)
- [[Cadmium Chloride results in increased abundance of Cadmium] which affects fatty acid metabolic process] which results in increased abundance of Diglycerides, in Adipocytes, Cells, Cultured (PMID 35301059)
- [[Cadmium Chloride results in increased abundance of Cadmium] which affects mitotic cell cycle] which results in decreased G0 to G1 transition, in Prostate, Epithelial Cells, Cell Line (PMID 28176351)
- [[Cadmium Chloride results in increased abundance of Cadmium] which affects mitotic cell cycle] which results in decreased G0 to G1 transition, in MCF-7 Cells (PMID 31689473)
- [[Cadmium Chloride results in increased abundance of Cadmium] which affects mitotic cell cycle process] which results in decreased G2/M transition of mitotic cell cycle, in Uterus, Cell Line, Tumor (PMID 31468104)
- [[Cadmium Chloride results in increased abundance of Cadmium] which affects mitotic cell cycle] which affects G2/M transition of mitotic cell cycle, in Prostate, Epithelial Cells, Cell Line (PMID 28176351)
- GPER1 protein affects the reaction [[[Cadmium Chloride results in increased abundance of Cadmium] which affects mitotic cell cycle process] which results in decreased G2/M transition of mitotic cell cycle], in Uterus, Cell Line, Tumor (PMID 31468104)
- 18alpha-glycyrrhetinic acid inhibits the reaction [Cadmium Chloride results in increased gap junction-mediated intercellular transport], in Kidney Tubules, Proximal, Cell Line (PMID 29444456)
- Cadmium Chloride results in increased gap junction-mediated intercellular transport, in Kidney Tubules, Proximal, Cell Line (PMID 29444456)
- [Cadmium Chloride results in increased abundance of Cadmium] which affects glucose import, in A549 Cells (PMID 34481905)
- [Cadmium Chloride results in increased abundance of Cadmium] which affects glucose import, in Embryo, Mammalian, Lung, Fibroblasts, Cell Line (PMID 34481905)
- [[Cadmium Chloride results in increased abundance of Cadmium] which affects glucose import] which results in increased uptake of Glucose, in A549 Cells (PMID 34481905)
- [[Cadmium Chloride results in increased abundance of Cadmium] which affects glucose import] which results in increased uptake of Glucose, in Embryo, Mammalian, Lung, Fibroblasts, Cell Line (PMID 34481905)
- HMGA2 protein affects the reaction [[[Cadmium Chloride results in increased abundance of Cadmium] which affects glucose import] which results in increased uptake of Glucose], in A549 Cells (PMID 34481905)
- HMGA2 protein affects the reaction [[[Cadmium Chloride results in increased abundance of Cadmium] which affects glucose import] which results in increased uptake of Glucose], in Embryo, Mammalian, Lung, Fibroblasts, Cell Line (PMID 34481905)
- [Cadmium Chloride results in increased abundance of Cadmium] inhibits the reaction [[Palmitic Acid affects glucose metabolic process] which results in decreased metabolism of Glucose], in Hep G2 Cells (PMID 39296152)
- [Cadmium Chloride results in increased abundance of Cadmium] inhibits the reaction [[Palmitic Acid affects glucose metabolic process] which results in increased abundance of Glucose], in Hep G2 Cells (PMID 39296152)
- 3-methyladenine inhibits the reaction [[[Cadmium Chloride results in increased abundance of Cadmium] which results in increased glucose transmembrane transport] which results in increased uptake of Glucose], in A549 Cells (PMID 39427783)
- [Cadmium Chloride results in increased abundance of Cadmium] which results in increased glucose transmembrane transport, in A549 Cells (PMID 39427783)
- [[Cadmium Chloride results in increased abundance of Cadmium] which results in increased glucose transmembrane transport] which results in increased uptake of Glucose, in A549 Cells (PMID 39427783)
- Cadmium Chloride results in decreased glutathione biosynthetic process, in B-Lymphocytes, Cell Line, Tumor (PMID 27647474)
- [[Cadmium Chloride results in increased abundance of Cadmium] which results in decreased glutathione biosynthetic process] which results in decreased abundance of Glutathione, in Monocytes, Cell Line (PMID 30359721)
- Cadmium Chloride results in increased glutathione biosynthetic process, in Kidney Tubules, Proximal, Epithelial Cells, Cells, Cultured (PMID 26260164)
- Cadmium Chloride results in increased glutathione catabolic process, in Hep G2 Cells (PMID 26365678)
- Thioctic Acid inhibits the reaction [Cadmium Chloride results in increased glutathione catabolic process], in Hep G2 Cells (PMID 26365678)
- Cadmium Chloride results in decreased glutathione derivative biosynthetic process, in Hep G2 Cells (PMID 28422390)
- naringin inhibits the reaction [Cadmium Chloride results in decreased glutathione derivative biosynthetic process], in Hep G2 Cells (PMID 28422390)
- Cadmium Chloride affects glutathione metabolic process, in Kidney Tubules, Proximal, Epithelial Cells, Cell Line, Transformed (PMID 25170436)
- [Cadmium Chloride affects glutathione metabolic process] which results in increased abundance of Glutathione, in Kidney Tubules, Proximal, Epithelial Cells, Cell Line, Transformed (PMID 25170436)
- [Cadmium Chloride co-treated with Benzo(a)pyrene] affects glutathione metabolic process, in Kidney Tubules, Proximal, Epithelial Cells, Cell Line, Transformed (PMID 25170436)
- [[Cadmium Chloride co-treated with Benzo(a)pyrene] affects glutathione metabolic process] which results in increased abundance of Glutathione, in Kidney Tubules, Proximal, Epithelial Cells, Cell Line, Transformed (PMID 25170436)
- [[Cadmium Chloride results in increased abundance of Cadmium] co-treated with [Mercuric Chloride results in increased abundance of Mercury]] promotes the reaction [[[sodium arsenite results in increased abundance of Arsenic] which affects glutathione metabolic process] which results in decreased abundance of Glutathione], in Hep G2 Cells, Intracellular Space (PMID 33497711)
- [Cadmium Chloride results in increased abundance of Cadmium] which affects glutathione metabolic process, in Hep G2 Cells, Intracellular Space (PMID 33497711)
- [Cadmium Chloride results in increased abundance of Cadmium] which affects glutathione metabolic process, in Kidney Tubules, Proximal, Cell Line, Transformed (PMID 30804470)
- [[Cadmium Chloride results in increased abundance of Cadmium] which affects glutathione metabolic process] which results in decreased abundance of Glutathione, in Hep G2 Cells, Intracellular Space (PMID 33497711)
- [[Cadmium Chloride results in increased abundance of Cadmium] which affects glutathione metabolic process] which results in decreased abundance of Glutathione, in Kidney Tubules, Proximal, Cell Line, Transformed (PMID 30804470)
- Cadmium Chloride results in increased glutathione metabolic process, in Kidney Tubules, Proximal, Epithelial Cells, Cell Line, Transformed (PMID 35122928)
- [Cadmium Chloride results in increased glutathione metabolic process] which results in decreased abundance of Glutathione, in Kidney Tubules, Proximal, Epithelial Cells, Cell Line, Transformed (PMID 35122928)
- tin protoporphyrin IX inhibits the reaction [Cadmium Chloride results in increased glutathione metabolic process], in Kidney Tubules, Proximal, Epithelial Cells, Cell Line, Transformed (PMID 35122928)
- tin protoporphyrin IX inhibits the reaction [[Cadmium Chloride results in increased glutathione metabolic process] which results in decreased abundance of Glutathione], in Kidney Tubules, Proximal, Epithelial Cells, Cell Line, Transformed (PMID 35122928)
- Cadmium Chloride results in decreased glutathione peroxidase activity, in Hepatocytes, Cell Line (PMID 18956708)
- Cadmium Chloride results in decreased glutathione peroxidase activity, in B-Lymphocytes, Cell Line, Tumor (PMID 27647474)
- Cadmium Chloride results in decreased glutathione peroxidase activity, in Erythrocytes (PMID 37336463)
- vanillin inhibits the reaction [Cadmium Chloride results in decreased glutathione peroxidase activity], in Erythrocytes (PMID 37336463)
- Cadmium Chloride results in decreased glutathione transferase activity, in Erythrocytes (PMID 37336463)
- [Cadmium Chloride results in increased abundance of Cadmium] which results in decreased glutathione transferase activity, in Monocytes, Cell Line (PMID 30359721)
- vanillin inhibits the reaction [Cadmium Chloride results in decreased glutathione transferase activity], in Erythrocytes (PMID 37336463)
- [[Cadmium Chloride results in increased abundance of Cadmium] which co-treated with PPARG protein] affects glycine metabolic process, in THP-1 Cells, Macrophages (PMID 32917723)
- [[[Cadmium Chloride results in increased abundance of Cadmium] which co-treated with PPARG protein] affects glycine metabolic process] which results in decreased abundance of Glycine, in THP-1 Cells, Macrophages (PMID 32917723)
- [[Cadmium Chloride results in increased abundance of Cadmium] which affects oxidative phosphorylation] which results in increased glycolytic process, in A549 Cells (PMID 34481905)
- [[Cadmium Chloride results in increased abundance of Cadmium] which affects oxidative phosphorylation] which results in increased glycolytic process, in Embryo, Mammalian, Lung, Fibroblasts, Cell Line (PMID 34481905)
- Cadmium Chloride results in increased heme catabolic process, in Erythrocytes (PMID 37336463)
- vanillin inhibits the reaction [Cadmium Chloride results in increased heme catabolic process], in Erythrocytes (PMID 37336463)
- Cadmium Chloride results in decreased histone H3 acetylation, in Hep G2 Cells (PMID 26314618)
- Cadmium Chloride results in decreased histone H4 acetylation, in Hep G2 Cells (PMID 26314618)
- Cadmium Chloride affects hydrogen peroxide metabolic process, in Erythrocytes (PMID 37336463)
- [Cadmium Chloride affects hydrogen peroxide metabolic process] which results in increased abundance of Hydrogen Peroxide, in Erythrocytes (PMID 37336463)
- vanillin inhibits the reaction [[Cadmium Chloride affects hydrogen peroxide metabolic process] which results in increased abundance of Hydrogen Peroxide], in Erythrocytes (PMID 37336463)
- Cadmium Chloride results in increased intracellular pH reduction, in Embryo, Mammalian, Liver, Cell Line (PMID 25639782)
- chloroquine diphosphate inhibits the reaction [Cadmium Chloride results in increased intracellular pH reduction], in Embryo, Mammalian, Liver, Cell Line (PMID 25639782)
- Cadmium Chloride results in increased iron ion transport, in Hep G2 Cells (PMID 28802572)
- Cadmium Chloride results in decreased lactate dehydrogenase activity, in Hepatocytes, Cell Line (PMID 18956708)
- Cadmium Chloride results in increased lactate dehydrogenase activity, in Erythrocytes (PMID 37336463)
- vanillin inhibits the reaction [Cadmium Chloride results in increased lactate dehydrogenase activity], in Erythrocytes (PMID 37336463)
- [Cadmium Chloride results in increased abundance of Cadmium] which affects lactate metabolic process, in A549 Cells (PMID 34481905)
- [Cadmium Chloride results in increased abundance of Cadmium] which affects lactate metabolic process, in Embryo, Mammalian, Lung, Fibroblasts, Cell Line (PMID 34481905)
- [[Cadmium Chloride results in increased abundance of Cadmium] which affects lactate metabolic process] which results in increased export of Lactic Acid, in A549 Cells, Extracellular Fluid (PMID 34481905)
- [[Cadmium Chloride results in increased abundance of Cadmium] which affects lactate metabolic process] which results in increased export of Lactic Acid, in Embryo, Mammalian, Lung, Fibroblasts, Cell Line (PMID 34481905)
- HMGA2 protein affects the reaction [[[Cadmium Chloride results in increased abundance of Cadmium] which affects lactate metabolic process] which results in increased export of Lactic Acid], in A549 Cells, Extracellular Fluid (PMID 34481905)
- HMGA2 protein affects the reaction [[[Cadmium Chloride results in increased abundance of Cadmium] which affects lactate metabolic process] which results in increased export of Lactic Acid], in Embryo, Mammalian, Lung, Fibroblasts, Cell Line (PMID 34481905)
- [Cadmium Chloride results in increased abundance of Cadmium] which results in increased lactate transport, in A549 Cells (PMID 39427783)
- [[Cadmium Chloride results in increased abundance of Cadmium] which results in increased lactate transport] which results in increased secretion of Lactic Acid, in A549 Cells (PMID 39427783)
- PHGDH protein affects the reaction [[[Cadmium Chloride results in increased abundance of Cadmium] which results in increased lactate transport] which results in increased secretion of Lactic Acid], in A549 Cells (PMID 39427783)
- [Cadmium Chloride results in increased abundance of Cadmium] promotes the reaction [Palmitic Acid results in increased lactic acid secretion], in Hep G2 Cells, Extracellular Fluid (PMID 39296152)
- [Cadmium Chloride results in increased abundance of Cadmium] which results in increased lactic acid secretion, in THP-1 Cells, Macrophages (PMID 32917723)
- [Cadmium Chloride results in increased abundance of Cadmium] which results in increased lactic acid secretion, in Hep G2 Cells (PMID 39296152)
- MitoTEMPO inhibits the reaction [[Cadmium Chloride results in increased abundance of Cadmium] which results in increased lactic acid secretion], in THP-1 Cells, Macrophages (PMID 32917723)
- PPARG protein inhibits the reaction [[Cadmium Chloride results in increased abundance of Cadmium] which results in increased lactic acid secretion], in THP-1 Cells, Macrophages (PMID 32917723)
- Acetylcysteine inhibits the reaction [[Cadmium Chloride results in increased abundance of Cadmium] which results in increased lipid catabolic process], in Tongue, Epithelial Cells, Cell Line, Tumor (PMID 31319114)
- [Cadmium Chloride results in increased abundance of Cadmium] which results in increased lipid catabolic process, in Tongue, Epithelial Cells, Cell Line, Tumor (PMID 31319114)
- Cadmium Chloride results in increased lipid catabolic process, in B-Lymphocytes, Cell Line, Tumor (PMID 27647474)
- ADIPOR2 protein affects the reaction [Cadmium Chloride results in increased lipid droplet formation], in Fetus, Hepatocytes, Cell Line (PMID 35183672)
- [Cadmium Chloride results in increased abundance of Cadmium] promotes the reaction [Oleic Acid results in increased lipid droplet formation], in Hepatocytes, Cell Line, Transformed (PMID 36602393)
- Cadmium Chloride results in increased lipid droplet formation, in Fetus, Hepatocytes, Cell Line (PMID 35183672)
